testicular receptor 2
KEGG ortholog K08543
Symbol: NR2C1, TR2

Functional classification:
- KEGG Orthology (KO) > Brite Hierarchies > Protein families: genetic information processing > Transcription factors
- KEGG Orthology (KO) > Brite Hierarchies > Protein families: signaling and cellular processes > Nuclear receptors
- Transcription factors > Eukaryotic type > Zinc finger > Cys4 hepatocyte nuclear factor 4-like
- Nuclear receptors > 2. Hepatocyte nuclear factor 4 like > 2C. Testicular receptor

Genes in model organisms:
- Homo sapiens (human): NR2C1
- Mus musculus (house mouse): Nr2c1
- Rattus norvegicus (rat): Nr2c1
- Danio rerio (zebrafish): nr2c1

References:
- Shyr CR et al. Roles of testicular orphan nuclear receptors 2 and 4 in early embryonic development and embryonic stem cells. Endocrinology 150:2454-62 (2009) doi:10.1210/en.2008-1165
